Organism: Homo sapiens
Source: miRTarBase
Content: experimentally tested microRNA to target interactions; genes are those of the organism named

Weak evidence from HITS-CLIP, PMID 19536157 (3):
FAM9C, SAMD15, MS4A1

Weak evidence from HITS-CLIP, PMID 21572407 (1):
SMIM19

Weak evidence from HITS-CLIP, PMID 23313552 (5):
WAC, E2F2, KRR1, PTPN14, LEPROT

Weak evidence from HITS-CLIP, PMID 23824327 (6):
- PLAG1 (PLAG1 zinc finger)
- PHF13 (PHD finger protein 13)
- CD55 (CD55 molecule (Cromer blood group))
- PEAK1 (pseudopodium enriched atypical kinase 1)
- SMUG1 (single-strand-selective monofunctional uracil-DNA glycosylase 1)
- ZNF621 (zinc finger protein 621)

Weak evidence from HITS-CLIP, PMID 24906430 (1):
- KIAA0040 (KIAA0040)

Weak evidence from HITS-CLIP, PMID 27418678 (1):
EFNB1

Weak evidence from HITS-CLIP, PMID 28735896 (1):
DPY19L3

Weak evidence from PAR-CLIP, PMID 20371350 (32):
- SOD2 (superoxide dismutase 2)
- PAIP2 (poly(A) binding protein interacting protein 2)
- IGFBP5 (insulin like growth factor binding protein 5)
- POTED (POTE ankyrin domain family member D)
- CFAP418 (cilia and flagella associated protein 418)
- CNNM4 (cyclin and CBS domain divalent metal cation transport mediator 4)
- RMI2 (RecQ mediated genome instability 2)
- LSM3 (LSM3 homolog, U6 small nuclear RNA and mRNA degradation associated)
- PPIP5K2 (diphosphoinositol pentakisphosphate kinase 2)
- ZXDA (zinc finger X-linked duplicated A)
- ENTPD1 (ectonucleoside triphosphate diphosphohydrolase 1)
- DNAJC10 (DnaJ heat shock protein family (Hsp40) member C10)
- LPP (LIM domain containing preferred translocation partner in lipoma)
- SULT1B1 (sulfotransferase family 1B member 1)
- TMEM236 (transmembrane protein 236)
- DIPK2B (divergent protein kinase domain 2B)
- LDHD (lactate dehydrogenase D)
- EIF4E (eukaryotic translation initiation factor 4E)
- LIN7C (lin-7 cell polarity scaffold C)
- CCDC6 (coiled-coil domain containing 6)
- ADCY2 (adenylate cyclase 2)
- ANGPTL3 (angiopoietin like 3)
- EXOSC2 (exosome component 2)
- ZCCHC14 (zinc finger CCHC-type containing 14)
- ZNF813 (zinc finger protein 813)
- NREP (neuronal regeneration related protein)
- GOLPH3L (golgi phosphoprotein 3 like)
- KCNJ10 (potassium inwardly rectifying channel subfamily J member 10)
- ZNF557 (zinc finger protein 557)
- SIGLEC14 (sialic acid binding Ig like lectin 14)
- SSPN (sarcospan)
- LLPH (LLP homolog, long-term synaptic facilitation factor)

Weak evidence from PAR-CLIP, PMID 21572407 (13):
- TMEM97 (transmembrane protein 97)
- SRSF11 (serine and arginine rich splicing factor 11)
- TPRG1L (tumor protein p63 regulated 1 like)
- UBXN2B (UBX domain protein 2B)
- AKAP11 (A-kinase anchoring protein 11)
- SNRPB2 (small nuclear ribonucleoprotein polypeptide B2)
- SERTAD3 (SERTA domain containing 3)
- CBY1 (chibby 1, beta catenin antagonist)
- RNF217 (ring finger protein 217)
- GGCX (gamma-glutamyl carboxylase)
- OCLN (occludin)
- PPP2R5C (protein phosphatase 2 regulatory subunit B'gamma)
- TRIM2 (tripartite motif containing 2)

Weak evidence from PAR-CLIP, PMID 22012620 (2):
ZNF853, SNRPD1

Weak evidence from PAR-CLIP, PMID 22100165 (3):
RBMS3, MED21, TAF8

Weak evidence from PAR-CLIP, PMID 23446348 (11):
ARPP19 ATXN3 BCL2L13 DNAJC8 FICD GPT2 RAN TMEM41B UBE2D3 ZNF747 ZNF860

Weak evidence from PAR-CLIP, PMID 23592263 (45):
- ARID1A (AT-rich interaction domain 1A)
- ARID5B (AT-rich interaction domain 5B)
- ARMCX6 (armadillo repeat containing X-linked 6)
- ASAH2 (N-acylsphingosine amidohydrolase 2)
- ASXL1 (ASXL transcriptional regulator 1)
- ATXN1L (ataxin 1 like)
- BCAT1 (branched chain amino acid transaminase 1)
- BZW1 (basic leucine zipper and W2 domains 1)
- C8orf58 (chromosome 8 open reading frame 58)
- CANX (calnexin)
- CRCP (CGRP receptor component)
- CREBRF (CREB3 regulatory factor)
- EFHD2 (EF-hand domain family member D2)
- FAM131B (family with sequence similarity 131 member B)
- FBLN5 (fibulin 5)
- GNS (glucosamine (N-acetyl)-6-sulfatase)
- GRIN2D (glutamate ionotropic receptor NMDA type subunit 2D)
- KCNK6 (potassium two pore domain channel subfamily K member 6)
- KIAA1586 (KIAA1586)
- KIAA2013 (KIAA2013)
- LCLAT1 (lysocardiolipin acyltransferase 1)
- LRIG2 (leucine rich repeats and immunoglobulin like domains 2)
- NETO2 (neuropilin and tolloid like 2)
- NFIC (nuclear factor I C)
- NOC2L (NOC2 like nucleolar associated transcriptional repressor)
- NRAS (NRAS proto-oncogene, GTPase)
- PACSIN1 (protein kinase C and casein kinase substrate in neurons 1)
- PDP2 (pyruvate dehydrogenase phosphatase catalytic subunit 2)
- PLAGL2 (PLAG1 like zinc finger 2)
- POLQ (DNA polymerase theta)
- PRKAA1 (protein kinase AMP-activated catalytic subunit alpha 1)
- PTPRF (protein tyrosine phosphatase receptor type F)
- RASL10B (RAS like family 10 member B)
- RHOXF2B (Rhox homeobox family member 2B)
- RNF41 (ring finger protein 41)
- SCD (stearoyl-CoA desaturase)
- SRP9 (signal recognition particle 9)
- STYX (serine/threonine/tyrosine interacting protein)
- TAOK1 (TAO kinase 1)
- TMBIM6 (transmembrane BAX inhibitor motif containing 6)
- TMPPE (transmembrane protein with metallophosphoesterase domain)
- UBE2S (ubiquitin conjugating enzyme E2 S)
- XPO4 (exportin 4)
- ZIC5 (Zic family zinc finger 5)
- ZNF101 (zinc finger protein 101)

Weak evidence from PAR-CLIP, PMID 24398324 (9):
HSPB8, NSD1, DNTTIP2, INTU, OVOL1, ZNF106, MBD4, TMEM106B, DNAJB9

Weak evidence from PAR-CLIP, PMID 26701625 (20):
- EIF4H (eukaryotic translation initiation factor 4H)
- UBR4 (ubiquitin protein ligase E3 component n-recognin 4)
- PRR27 (proline rich 27)
- GABRQ (gamma-aminobutyric acid type A receptor subunit theta)
- PHOSPHO1 (phosphoethanolamine/phosphocholine phosphatase 1)
- PIP4K2C (phosphatidylinositol-5-phosphate 4-kinase type 2 gamma)
- LUZP1 (leucine zipper protein 1)
- TOMM40 (translocase of outer mitochondrial membrane 40)
- REXO1 (RNA exonuclease 1 homolog)
- PHACTR4 (phosphatase and actin regulator 4)
- ALDH4A1 (aldehyde dehydrogenase 4 family member A1)
- ESS2 (ess-2 spliceosome associated protein)
- YARS1 (tyrosyl-tRNA synthetase 1)
- TMEM214 (transmembrane protein 214)
- JUNB (JunB proto-oncogene, AP-1 transcription factor subunit)
- DLG5 (discs large MAGUK scaffold protein 5)
- PPIB (peptidylprolyl isomerase B)
- RAB11FIP4 (RAB11 family interacting protein 4)
- PDXK (pyridoxal kinase)
- ACBD5 (acyl-CoA binding domain containing 5)

Weak evidence from PAR-CLIP, PMID 27292025 (3):
SMU1, STAR, YIF1B

microRNA: hsa-miR-3190-3p
